Reaction: H+ + NADPH + O2 + 3-Hydroxyacetophenone <-> H2O + NADP+ + 3-Hydroxyphenylacetate (SABIO-RK)

Pseudomonas fluorescens: 4-hydroxyacetophenone monooxygenase (EC 1.14.13.84).
  H+ + O2 + NADPH + 3-Hydroxyacetophenone => H2O + NADP+ + 3-Hydroxyphenylacetate; rate law Michaelis-Menten; recombinant; pH 7.5, 30 °C; Km(3-Hydroxyacetophenone) 0.0014 ± 0.0002 M, kcat/Km(3-Hydroxyacetophenone) 3400 M^-1 s^-1, concentration(3-Hydroxyacetophenone) 0 to 0.014 M, concentration(NADPH) 0.00025 M, kcat 4.8 ± 0.3 s^-1